A KEGG ortholog group

Modules:
  Nodulation (M00664)

Functional classification:
  KEGG Orthology (KO) > Brite Hierarchies > Protein families: metabolism > Glycosyltransferases
  Glycosyltransferases > Polysaccharide > Structural polysaccharide

Name of this ortholog: N-acetylglucosaminyltransferase
KEGG ortholog K14666
Symbol: nodC
EC: 2.4.1.-

Cross-references:
  COG: COG1215
  CAZy: GT2

References:
  Geremia RA et al. The NodC protein of Azorhizobium caulinodans is an N-acetylglucosaminyltransferase. Proc Natl Acad Sci U S A 91:2669-73 (1994) PMID:8146173
